Echinacoside
KEGG compound C10450

[Properties]
* Formula: C35H46O20
* Exact mass: 786.2582
* Mol weight: 786.73

[Cross-references]
* CAS: 82854-37-3
* PubChem: 12633
* KNApSAcK: C00002738
* NIKKAJI: J362.655E
